# The Sea Anemone Peptide Toxin Class III (ShI) Family (TC 8.B.17)

Transporter Classification Database family. Class 8: Accessory Factors Involved in Transport; subclass 8.B: Ribosomally synthesized protein/peptide toxins/agonists that target channels and carriers.

Cnidaria (sea anemone, coral, jellyfish, and hydroid) toxins target voltage-gated sodium and potassium channels. The sodium channel toxin is a member of the Toxin-4 Superfamily. It binds specifically to the sodium channel (Nav), thereby delaying its inactivation during signal transduction. Thus it strongly stimulates mammalian cardiac muscle contraction.These toxins are reviewed by Moran et al., 2009. Cnidarian toxin families, including peptide neurotoxins (voltage-gated Na+ and K+ channel-targeting toxins: NaTxs and KTxs, respectively), pore-forming toxins (actinoporins, aerolysin-related toxins, and jellyfish toxins), and the newly discovered small cysteine-rich peptides (SCRiPs).